Data on one enzyme class from the literature (BRENDA) (part 3 of 12)
Reaction: Thiol-dependent hydrolysis of ester, thioester, amide, peptide and isopeptide bonds formed by the C-terminal Gly of ubiquitin (a 76-residue protein attached to proteins as an intracellular targeting signal)
Inhibitors (-) in Homo sapiens: 5-(4-fluorophenyl)-3-hydroxy-4-(5-methyl-2-furoyl)-1-(3-pyridinylmethyl)-1,5-dihydro-2H-pyrrol-2-one (significantly inhibits hydrolysis activity of UCH-L3 by 76.8%) [Hirayama 2007]; iodoacetamide (is a non-competitive inhibitor of UCH-L3) [Hirayama 2007]; not inhibited by N1-cyclopropyl-N2-(4-methoxyphenyl)-N2-[(4-methylphenyl)sulfonyl]glycinamide, N-(3-[1-acetyl-5-(2-thienyl)-4,5-dihydro-1H-pyrazol-3-yl]phenyl)ethanesulfonamide, N1-cyclopropyl-N2-[(4-methoxyphenyl)sulfonyl]-N2-(4-methylphenyl)glycinamide, N1-cyclopentyl-N2-(3-methoxyphenyl)-N2-(phenylsulfonyl)glycinamide and 4-(([5-(2-furyl)-4-phenyl-4H-1,2,4-triazol-3-yl]thio)methyl)-1,3-thiazol-2-amine [Hirayama 2007]; epoxysuccinyl-leucylamido-(4-guanidino) butane (reduces UCH-L1 mRNA, protein level and activity. Caspase-mediated apoptosis in epoxysuccinyl-leucylamido-(4-guanidino) butane-treated fibroblasts is reversed by transfection with a UCH-L1 plasmid) [Bifsha 2007]; siRNA (inhibits the expression of UCH-L1 in normal control fibroblasts, followed by a remarkable increase of apoptosis both in the presence and in the absence of epoxysuccinyl-leucylamido-(4-guanidino) butane. UCH-L1 siRNA 14311 almost completely inhibits synthesis of UCH-L1 protein in about 70% of cells and reduces the UCH-L1 mRNA level more then 7fold) [Bifsha 2007]; 2-propenal (carbonyl modification with 0.1 mM) [Kabuta 2008]; 4-hydroxy-2-hexenal (carbonyl modification in a dose-dependent manner) [Kabuta 2008]; 4-hydroxy-2-nonenal (carbonyl modification with 0.01-0.1 mM leads to decreased ubiquitin binding, and both increased insolubility and interactions with proteins over 30 kDa compared with the wild-type) [Kabuta 2008]; no carbonyl modification with 0.1 mM or 0.5 mM methylglyoxal and 0.1 mM or 0.5 mM malondialdehyde [Kabuta 2008]; iodoacetamide (prevents deubiquitination) [Meray 2007]; monoubiquitination inhibits ubiquitin binding in vitro and prevents UCH-L1 from regulating free ubiquitin levels in cells involving auto-deubiquitination. Intramolecular deubiquitination, which is dependent on the hydrolytic activity of UCH-L1, regulates the lifetime of monoubiquitination, thereby affecting the cellular level of monoubiquitinated UCH-L1 [Meray 2007]; ubiquitin vinylsulfone (irreversible inhibitor that covalently modifies the active-site cysteines of DUBs) [Yao 2006]; very high sodium citrate concentrations reveal a decrease in activity; very high sodium citrate concentrations reveal a decrease in activity; very high sodium citrate concentrations reveal a decrease in activity, most dramatic for OTU-1, which is due to enzyme precipitation in the assay [Drag 2008]
Inhibitors (-) in Homo sapiens: ubiquitin (increasing ubiquitin concentrationin reveals a decrease in the cleavage efficiency, presumably as a result of competition between the second (substrate) ubiquitin molecule and the fluorigenic substrate binding to the enzyme active centre; increasing ubiquitin concentrationin reveals a decrease in the cleavage efficiency, presumably as a result of competition between the second (substrate) ubiquitin molecule and the fluorigenic substrate binding to the enzyme active centre. In the case of OTU-1 full-length ubiquitin does not result in any substantial decrease or increase of the processing of the fluorigenic substrate; increasing ubiquitin concentrationin reveals a decrease in the cleavage efficiency, presumably as a result of competition between the second (substrate) ubiquitin molecule and the fluorigenic substrate binding to the enzyme active centre. In the case of UCH-L3 inhibition of the fluorigenic substrate by elevated concentrations of full-length ubiquitin) [Drag 2008]; in high metastatic potential clones, two isoforms of UCH-L1 are downregulated [Tanaka 2008]; RNAi (knockdown of UCH-L1, inhibits the proliferation of BL cells in suspension and semisolid agar and activates strong LFA-1 dependent homotypic adhesion) [Rolen 2009]; LDN 57 444 (UCH-L1 inhibition leads to a time and concentration-dependent formation of membrane protrusions, accompanied by redistribution of alpha-actinin-4 to the membrane. Expression level of alpha-actinin-4 remains stable, whereas the beta-catenin content increases. Inhibition of UCH-L1 does not induce apoptosis) [Meyer-Schwesinger 2009]; siRNA (stabilization of HCF-1 through depletion of Bap1. Knockdown of Bap1 results in a modest increase in the steady-state levels of HCF-1, which presumably helps to promote the transition from G1 into S-phase) [Misaghi 2009]; in vitro, K48-linked ubiquitin dimers pronouncedly inhibit the hydrolase activity of UCH-L3; mono-ubiquitin, a previously identified interacting protein, inhibits the hydrolase activity of UCH-L1 [Setsuie 2009]; RNAi (suppressing UCH-L1 expression by RNAi significantly suppresses the invasion in vitro and in vivo, and the activation of Akt and downstream mitogen activates protein kinases c-Jun N-terminal kinases and p38, but not ERK) [Kim 2009]; 1-(1,3-benzodioxol-5-ylmethyl)-4-(4-([(4-chlorophenyl)thio]methyl)benzoyl) piperazine (slight inhibition of UCH-L1) [Mitsui 2010]; 2-([4-(2-furylmethyl)-5-(2-thienylmethyl)-4H-1,2,4-triazol-3-yl]thio)-N-(2-methoxydibenzo[b,d]furan-3-yl)acetamide [Mitsui 2010]
Inhibitors (-) in Homo sapiens: 2-[(5-ethyl-5H-[1,2,4]triazino[5,6-b]indol-3-yl)thio]-N-(4-methyl-2-pyridinyl)acetamide [Mitsui 2010]; 4-([benzyl(methyl)amino]sulfonyl)-N-[5-(benzylthio)-1,3,4-thiadiazol-2-yl]benzamide [Mitsui 2010]; 8-[(1H-benzimidazol-2-ylmethyl)sulfanyl]-2,2-dimethyl-5-(morpholin-4-yl)-1,4-dihydro-2H-pyrano[4'',3'':4',5']pyrido[3',2':4,5]thieno[3,2-d]pyrimidine [Mitsui 2010]; kinetics and inhibitor docking study using crystal structure data of PDB code 2ETL, overview. No or poor inhibition by 3-methyl-8-(4-methyl-1-piperazinyl)-7-(3-phenylpropyl)-3,7-dihydro-1Hpurine-2,6-dione, 1-(4-methoxyphenyl)-4-([3-(4-methoxyphenyl)-1,2,4-oxadiazol-5-yl]methyl)piperazine, N1-cyclopropyl-N2-(4-ethoxyphenyl)-N2-[(4-methylphenyl)sulfonyl]glycinamide, N-[6-((2-[(4-chlorophenyl)thio]acetyl)amino)-1,3-benzothiazol-2-yl]butanamide and N-1,3-benzothiazol-2-yl-2-([5-(4-morpholinylmethyl)-4-phenyl-4H-1,2,4-triazol-3-yl]thio)acetamide [Mitsui 2010]; N,N'-(oxydi-4,1-phenylene)dibenzenesulfonamide (slight inhibition of UCH-L1) [Mitsui 2010]; N,N'-4,4'-biphenyldiylbis(4-ethylbenzenesulfonamide) (strong inhibition of UCH-L1) [Mitsui 2010]; N-(2-[(6,7-dimethoxy-1-isoquinolinyl)methyl]-4,5-dimethoxyphenyl)-4-(2-oxo-1-pyrrolidinyl)benzenesulfonamide (slight inhibition of UCH-L1) [Mitsui 2010]; N-(3,6-dichloro-2-pyridinyl)-N'-([(4,6-diphenyl-2-pyrimidinyl)amino]carbonyl)sulfamide [Mitsui 2010]; N-(4-([(4-ethoxyphenyl)amino]sulfonyl)phenyl)-2-naphthalenesulfonamide (slight inhibition of UCH-L1) [Mitsui 2010]; N-(4-([(4-methylphenyl)amino]sulfonyl)phenyl)-2-phenyl-2-(phenylthio)acetamide (slight inhibition of UCH-L1) [Mitsui 2010]; N-[2-(4-benzyl-1-piperazinyl)-2-oxoethyl]-N-(3-methylphenyl)benzenesulfonamide (slight inhibition of UCH-L1) [Mitsui 2010]; 15-deoxy-DELTA12,14-prostaglandin J2 (modification of UCH-L1 by cyclopentenone prostaglandins causes unfolding and aggregation. A single thiol group on Cys152 reacts with the alpha,beta-unsaturated carbonyl center in the cyclopentenone ring of prostaglandins, resulting in a covalent adduct, spectral analysis, overview) [Koharudin 2010]; ubiquitin vinyl methyl ester (a ubiquitin-based suicide substrate, binding structure analysis with wild-type and mutant S18Y enzymes, overview) [Boudreaux 2010]; benzyloxycarbonyl-Val-Ala-Glu(gamma-methoxy) fluoromethylketone (co-crystal structure reveals that the inhibitor binds in the active-site cleft, irreversibly modifying the active-site cysteine) [Davies 2012]; 1-(3',4'-dihydroxybenzyl)-1,2,3,4-tetrahydroisoquinoline (the enzyme is covalently modified by the endogenous parkinsonism inducing dopamine derivative. 1-(3',4'-dihydroxybenzyl)-1,2,3,4-tetrahydroisoquinoline binds UCH-L1 specifically at Cys152 in vitro. This increases the amount of insoluble UCH-L1 and reduces its hydrolase activity in SH-SY5Y cells) [Bishop 2016]
Inhibitors (-) in Homo sapiens: 3,5-bis[(4-nitrophenyl)methylidene]-1-prop-2-enoylpiperidin-4-one (i.e. b-AP15, administration of the UCHL5 inhibitor reduces the expression of FN, type I collagen, Smad2/Smad3, and the deposition of collagen in lung tissues in a bleomycin-induced model of pulmonary fibrosis) [Nan 2016]; the binding of SARS-CoV covalent and non-covalent inhibitors to the SARS-CoV-2 papain-like protease and ovarian tumor domain deubiquitinases (OTUB1 and OTUB2) is studied; the binding of SARS-CoV covalent and non-covalent inhibitors to the SARS-CoV-2 papain-like protease and ovarian tumor domain deubiquitinases (OTUB1 and OTUB2) is studied [Sivakumar 2021]
Ki in Homo sapiens: 0.000001 mM for Ubiquitin aldehyde (below, pH 7.5, 25°C, inhibition kinectis) [Case 2006]; 0.00014 mM for ubiquitin [Case 2006]; inhibition kinetics of isatin O-acyl oximes, overview [Liu 2003]; 0.00019 mM for ubiquitin [Hassiepen 2007]
IC50 in Homo sapiens: 0.00081 mM for (3E)-5-bromo-1-(3,4-dichlorobenzyl)-1H-indole-2,3-dione 3-(O-acetyloxime) (IC50: 0.00081 mM) [Liu 2003]; 0.00088 mM for (3E)-5-chloro-1-(2,5-dichlorobenzyl)-1H-indole-2,3-dione 3-(O-acetyloxime) (IC50: 0.00088 mM) [Liu 2003]; 0.00094 mM for (3E)-1-(3,4-dichlorobenzyl)-5-iodo-1H-indole-2,3-dione 3-(O-acetyloxime) (IC50: 0.00094 mM) [Liu 2003]; 0.0012 mM for (3E)-5-chloro-1-(2,4-dichlorobenzyl)-1H-indole-2,3-dione 3-(O-acetyloxime) (IC50: 0.0012 mM) [Liu 2003]; 0.0013 mM for (3E)-5-chloro-1-[2-(3,4-dichlorophenyl)ethyl]-1H-indole-2,3-dione 3-(O-acetyloxime) (IC50: 0.0013 mM) [Liu 2003]; 0.0013 mM for (3E)-5-chloro-1-(3,5-dichlorobenzyl)-1H-indole-2,3-dione 3-(O-acetyloxime) (IC50: 0.0013 mM) [Liu 2003]; 0.0018 mM for (3E)-5-chloro-1-(3,4-dichlorobenzyl)-1H-indole-2,3-dione 3-(O-acetyloxime) (IC50: 0.0018 mM) [Liu 2003]; 0.0018 mM for 5-chloro-1-(3,4-dichlorobenzyl)-1H-indole-2,3-dione 3-(O-acetyloxime) (IC50: 0.0018 mM) [Liu 2003]; 0.0027 mM for (3E)-5-chloro-1-(2,3-dichlorobenzyl)-1H-indole-2,3-dione 3-(O-acetyloxime) (IC50: 0.0027 mM) [Liu 2003]; 0.0029 mM for (3E)-1-(3,4-dichlorobenzyl)-5-methoxy-1H-indole-2,3-dione 3-(O-acetyloxime) (IC50: 0.0029 mM) [Liu 2003]; 0.0034 mM for (3E)-5-chloro-1-{1-[3-(trichloromethyl)phenyl]ethyl}-1H-indole-2,3-dione 3-(O-acetyloxime) (IC50: 0.0034 mM) [Liu 2003]; 0.0034 mM for (3E)-5-(trifluoromethoxy)-1-[3-(trifluoromethyl)benzyl]-1H-indole-2,3-dione 3-(O-acetyloxime) (IC50: 0.0034 mM) [Liu 2003]; 0.0041 mM for (3E)-5-chloro-1-{2-[3-(trifluoromethyl)phenyl]ethyl}-1H-indole-2,3-dione 3-(O-acetyloxime) (IC50: 0.0041 mM) [Liu 2003]; 0.0041 mM for (3E)-3-[(acetyloxy)imino]-1-(3,4-dichlorobenzyl)-2-oxoindoline-5-carboxamide (IC50: 0.0041 mM) [Liu 2003]; 0.0058 mM for (3E)-6-chloro-1-[3-(trifluoromethyl)benzyl]-1H-indole-2,3-dione 3-(O-acetyloxime) (IC50: 0.0058 mM) [Liu 2003]; 0.006 mM for (3E)-5-chloro-1-[3-(trifluoromethyl)benzyl]-1H-indole-2,3-dione 3-(O-acetyloxime) (IC50: 0.006 mM) [Liu 2003]; 0.0061 mM for (3E)-5-fluoro-1-[3-(trifluoromethyl)benzyl]-1H-indole-2,3-dione 3-(O-acetyloxime) (IC50: 0.0061 mM) [Liu 2003]; 0.0061 mM for (3E)-1-(3,4-dichlorobenzyl)-4-methoxy-5-phenyl-1H-indole-2,3-dione 3-(O-acetyloxime) (IC50: 0.0061 mM) [Liu 2003]; 0.0062 mM for (3E)-5-chloro-1-[2-(3,4-dichlorophenoxy)ethyl]-1H-indole-2,3-dione 3-(O-acetyloxime) (IC50: 0.0062 mM) [Liu 2003]; 0.0065 mM for (3E)-5-chloro-1-(2-chloro-5-fluorobenzyl)-1H-indole-2,3-dione 3-(O-acetyloxime) (IC50: 0.0065 mM) [Liu 2003]
IC50 in Homo sapiens: 0.0088 mM for (3E)-5-chloro-1-{1-[2-(trifluoromethyl)phenyl]ethyl}-1H-indole-2,3-dione 3-(O-acetyloxime) (IC50: 0.0088 mM) [Liu 2003]; 0.0095 mM for (3E)-1-{2-bromo-2-[3-(trifluoromethyl)phenyl]ethyl}-5-chloro-1H-indole-2,3-dione 3-(O-acetyloxime) (IC50: 0.0095 mM) [Liu 2003]; 0.012 mM for (3E)-5-chloro-1-[4-(trifluoromethyl)benzyl]-1H-indole-2,3-dione 3-(O-acetyloxime) (IC50: 0.012 mM) [Liu 2003]; 0.012 mM for 5-chloro-1-(3,4-dichlorobenzyl)-1H-indole-2,3-dione 3-oxime (IC50: 0.012 mM) [Liu 2003]; 0.012 mM for (3E)-5-chloro-1-(4-chlorobenzyl)-1H-indole-2,3-dione 3-(O-acetyloxime) (IC50: 0.012 mM) [Liu 2003]; 0.012 mM for (3E)-5-chloro-7-methyl-1-[3-(trifluoromethyl)benzyl]-1H-indole-2,3-dione 3-(O-acetyloxime) (IC50: 0.012 mM) [Liu 2003]; 0.012 mM for (3E)-3-[(acetyloxy)imino]-1-(3,4-dichlorobenzyl)-2-oxoindoline-5-carbonitrile (IC50: 0.012 mM) [Liu 2003]; 0.013 mM for (3E)-5-chloro-1-[4-(trifluoromethyl)benzyl]-1H-indole-2,3-dione 3-oxime (IC50: 0.013 mM) [Liu 2003]; 0.013 mM for (3E)-5-chloro-1-(3-methoxybenzyl)-1H-indole-2,3-dione 3-(O-acetyloxime) (IC50: 0.013 mM) [Liu 2003]; 0.014 mM for (3E)-5-chloro-1-(2-naphthylmethyl)-1H-indole-2,3-dione 3-(O-acetyloxime) (IC50: 0.014 mM) [Liu 2003]; 0.016 mM for (3E)-1-(3,4-dichlorobenzyl)-5-iodo-1H-indole-2,3-dione 3-(O-acetyloxime) (IC50: 0.016 mM) [Liu 2003]; 0.016 mM for (3E)-5-chloro-1-[3-(3,4-dichlorophenyl)propyl]-1H-indole-2,3-dione 3-(O-acetyloxime) (IC50: 0.016 mM) [Liu 2003]; 0.017 mM for (3E)-5-chloro-1-(3,4-dichlorobenzyl)-1H-indole-2,3-dione 3-(O-acetyloxime) (IC50: 0.017 mM) [Liu 2003]; 0.018 mM for (3E)-5-chloro-1-[2-(trifluoromethyl)benzyl]-1H-indole-2,3-dione 3-(O-acetyloxime) (IC50: 0.018 mM) [Liu 2003]; 0.019 mM for (3E)-5-chloro-1-{2-hydroxy-2-[3-(trifluoromethyl)phenyl]ethyl}-1H-indole-2,3-dione 3-(O-acetyloxime) (IC50: 0.019 mM) [Liu 2003]; 0.019 mM for (3E)-5-chloro-1-(2-phenylethyl)-1H-indole-2,3-dione 3-(O-acetyloxime) (IC50: 0.019 mM) [Liu 2003]; 0.021 mM for (3E)-5-chloro-1-(3-chloro-4-methoxybenzyl)-1H-indole-2,3-dione 3-(O-acetyloxime) (IC50: 0.021 mM) [Liu 2003]; 0.022 mM for (3E)-5-chloro-1-{1-[3-(trifluoromethyl)phenyl]ethyl}-1H-indole-2,3-dione 3-oxime (IC50: 0.022 mM) [Liu 2003]; 0.036 mM for (3E)-5-chloro-1-[3-(trifluoromethyl)benzyl]-1H-indole-2,3-dione 3-(O-acetyloxime) (IC50: 0.036 mM) [Liu 2003]; 0.043 mM for (3E)-5-fluoro-1-[3-(trifluoromethyl)benzyl]-1H-indole-2,3-dione 3-oxime (IC50: 0.043 mM) [Liu 2003]; 0.045 mM for (3E)-5-chloro-1-{1-[2-(trifluoromethyl)phenyl]ethyl}-1H-indole-2,3-dione 3-oxime (IC50: 0.045 mM) [Liu 2003]
IC50 in Homo sapiens: 0.05 mM for (3E)-3-[(acetyloxy)imino]-1-(3,4-dichlorobenzyl)-2-oxoindoline-5-carboxylic acid (IC50: 0.05 mM) [Liu 2003]; 0.052 mM for (3E)-5-chloro-1-(4-methoxybenzyl)-1H-indole-2,3-dione 3-(O-acetyloxime) (IC50: 0.052 mM) [Liu 2003]; 0.078 mM for (3E)-5-(trifluoromethoxy)-1-[3-(trifluoromethyl)benzyl]-1H-indole-2,3-dione 3-oxime (IC50: 0.078 mM) [Liu 2003]; 0.08 mM for (3E)-5-chloro-1-{2-[3-(trifluoromethyl)phenyl]ethyl}-1H-indole-2,3-dione 3-oxime (IC50: 0.08 mM) [Liu 2003]; 0.095 mM for (3E)-5-chloro-1-{2-ethoxy-2-[3-(trifluoromethyl)phenyl]ethyl}-1H-indole-2,3-dione 3-(O-acetyloxime) (IC50: 0.095 mM) [Liu 2003]; 0.1 mM (IC50 above 0.1 mM: (3E)-5-chloro-1-(pyridin-3-ylmethyl)-1H-indole-2,3-dione 3-(O-acetyloxime), (3E)-5-chloro-1-(pyridin-4-ylmethyl)-1H-indole-2,3-dione 3-(O-acetyloxime), 4-({(3E)-3-[(acetyloxy)imino]-5-chloro-2-oxo-2,3-dihydro-1H-indol-1-yl}methyl)benzoi) [Liu 2003]; 0.114 mM for (3E)-5-chloro-1-[3-(trifluoromethyl)benzyl]-1H-indole-2,3-dione 3-oxime (IC50: 0.114 mM) [Liu 2003]; 0.321 mM for (3E)-5-chloro-1-[2-(trifluoromethyl)benzyl]-1H-indole-2,3-dione 3-oxime (IC50: 0.321 mM) [Liu 2003]; 0.00074 mM for ubiquitin [Hassiepen 2007]; 0.103 mM for 1-benzyl-3-hydroxy-4-(5-methyl-2-furoyl)-5-(3-pyridinyl)-1,5-dihydro-2H-pyrrol-2-one [Hirayama 2007]; 0.123 mM for 5-(4-fluorophenyl)-3-hydroxy-4-(5-methyl-2-furoyl)-1-(3-pyridinylmethyl)-1,5-dihydro-2H-pyrrol-2-one [Hirayama 2007]; 0.154 mM for 3-hydroxy-5-(4-methoxyphenyl)-1-(1,3,4-thiadiazol-2-yl)-4-(2-thienylcarbonyl)-1,5-dihydro-2H-pyrrol-2-one [Hirayama 2007]; 0.015 mM for N,N'-4,4'-biphenyldiylbis(4-ethylbenzenesulfonamide) [Mitsui 2010]
KM in Homo sapiens: substrate-binding affinity of isozyme L3 [Larsen 1996]; 0.0006 mM for ubiquitin ethyl ester (isozyme L1) [Larsen 1996]; 0.002 mM for branched dimeric ubiquitin (pH 7.2, 37°C) [Falquet 1995]; 0.015 mM for head-to-tail dimeric ubiquitin (pH 7.2, 37°C) [Falquet 1995]; 0.00011 mM for ubiquitin-7-amido-4-methylcoumarin (recombinant mutant I93M isozyme L1, pH 7.8, room temperature) [Nishikawa 2003]; 0.00012 mM for ubiquitin-7-amido-4-methylcoumarin (recombinant wild-type isozyme L1, pH 7.8, room temperature) [Nishikawa 2003]; 0.00014 mM for ubiquitin-7-amido-4-methylcoumarin (recombinant mutant S18Y isozyme L1, pH 7.8, room temperature) [Nishikawa 2003]; kinectis [Case 2006]; 0.000035 mM for ubiquitinyl-7-amido-4-methylcoumarin (pH 7.5, 25°C) [Case 2006]; 0.000034 mM for ubiquitin-rhodamine110-glycine [Hassiepen 2007]; 0.0000833 mM for ubiquitin-7-amido-4-methylcoumarin [Hirayama 2007]; 0.000047 mM for ubiquitin 7-amido-4-methylcoumarin (pH 7.6, 30°C, wild-type) [Boudreaux 2012]; 0.000056 mM for ubiquitin 7-amido-4-methylcoumarin (pH 7.6, 30°C, mutant Q84A) [Boudreaux 2012]; 0.0000771 mM for ubiquitin 7-amido-4-methylcoumarin (pH 7.6, 30°C, wild-type) [Boudreaux 2012]; 0.0000991 mM for ubiquitin 7-amido-4-methylcoumarin (pH 7.6, 30°C, mutant Q89A) [Boudreaux 2012]; 0.02149 mM for ubiquitin 7-amido-4-methylcoumarin (pH 7.6, 30°C, wild-type) [Boudreaux 2012]
kcat in Homo sapiens: 0.0794 s-1 for ubiquitin-7-amido-4-methylcoumarin (recombinant mutant I93M isozyme L1, pH 7.8, room temperature) [Nishikawa 2003]; 0.174 s-1 for ubiquitin-7-amido-4-methylcoumarin (recombinant wild-type isozyme L1, pH 7.8, room temperature) [Nishikawa 2003]; 0.196 s-1 for ubiquitin-7-amido-4-methylcoumarin (recombinant mutant S18Y isozyme L1, pH 7.8, room temperature) [Nishikawa 2003]; 0.001 s-1 for ubiquitinyl-7-amido-4-methylcoumarin (pH 7.5, 25°C) [Case 2006]; 4.72 s-1 for ubiquitin-rhodamine110-glycine [Hassiepen 2007]; 0.0011 s-1 for ubiquitin 7-amido-4-methylcoumarin (pH 7.6, 30°C, mutant Q89A) [Boudreaux 2012]; 0.0348 s-1 for ubiquitin 7-amido-4-methylcoumarin (pH 7.6, 30°C, wild-type) [Boudreaux 2012]; 1.03 s-1 for ubiquitin 7-amido-4-methylcoumarin (pH 7.6, 30°C, mutant Q89A) [Boudreaux 2012]; 18.6 s-1 for ubiquitin 7-amido-4-methylcoumarin (pH 7.6, 30°C, wild-type) [Boudreaux 2012]; 33.67 s-1 for ubiquitin 7-amido-4-methylcoumarin (pH 7.6, 30°C, wild-type) [Boudreaux 2012]
kcat/KM in Homo sapiens: 0.000104 mM-1 s-1 for ubiquitin 7-amido-4-methylcoumarin (pH 7.6, 30°C, mutant Q89A) [Boudreaux 2012]; 0.0002414 mM-1 s-1 for ubiquitin 7-amido-4-methylcoumarin (pH 7.6, 30°C, wild-type) [Boudreaux 2012]; 9.6 mM-1 s-1 for ubiquitin 7-amido-4-methylcoumarin (pH 7.6, 30°C, mutant Q84A) [Boudreaux 2012]; 19.6 mM-1 s-1 for ubiquitin 7-amido-4-methylcoumarin (pH 7.6, 30°C, mutant Q84A) [Boudreaux 2012]; 157 mM-1 s-1 for ubiquitin 7-amido-4-methylcoumarin (pH 7.6, 30°C, wild-type) [Boudreaux 2012]; 7410 mM-1 s-1 for ubiquitin 7-amido-4-methylcoumarin (pH 7.6, 30°C, wild-type) [Boudreaux 2012]
Specific activity in Homo sapiens: 25 µmol/min/mg [Larsen 1996]; 30 µmol/min/mg (UCH-L1, ubiquitin ethyl ester as substrate) [Larsen 1996]; 30 µmol/min/mg (purified recombinant isozyme L1, substrate ubiquitin ethyl ester) [Larsen 1996]; 110 µmol/min/mg (UCH-L3, ubiquitin ethyl ester as substrate) [Larsen 1996]; 110 µmol/min/mg (purified recombinant isozyme L3, substrate ubiquitin ethyl ester) [Larsen 1996]
Function in Homo sapiens: malfunction (UCH-L1 is highly expressed in Burkitt's lymphoma and is up-regulated upon infection of B lymphocytes with Epstein-Barr virus, EBV. Selective up-regulation of the ubiquitin C-terminal hydrolase UCH-L1 in a variety of metastatic tumours contributes to the malignant phenotype) [Rolen 2009]; physiological function (UCH-L1 is a player in the signalling pathways that promote the proliferation and invasive capacity of malignant B cells) [Rolen 2009]; malfunction (UCH enzymes and human malignancies are closely correlated with roles of UCH enzymes in oncogenesis, UCH-L1 enhances tumor cell invasion and migration capability via the Akt-mediated pathway, overview. Dysfunction of UCH-L1 hydrolase activity can lead to an accumulation of alpha-synuclein and neurofibrillary tangles, which links to Parkinson's disease and Alzheimer's disease, respectively. Increased levels of both UCH-L1 and UCH-L3 mRNA are associated with early tumor recurrence of invasive breast cancer and poor prognosis. UCH37 activity is up-regulated in cervical carcinoma biopsies as well as cell lines. UCH-L1 levels are high in various types of malignancies: acute lymphoblastic leukemia, non-small cell lung cancer, neuroblastoma, pancreatic, prostate, medullary thyroid, esophageal, colorectal and renal carcinomas, although lowered in cervical carcinomas) [Fang 2010]; metabolism (UCH-L1 in cell signaling, detailed overview) [Fang 2010]; physiological function (UCH-L1 plays a crucial role in regulating certain signalings. UCH-L1 forms endogenous complexes with beta-catenin, stabilizes it and up-regulates beta-catenin/TCF/Lef-dependent transcription. Reciprocally, as indicated, beta-catenin/TCF/Lef signaling up-regulates the expression of endogenous UCH-L1 mRNA and protein. UCH-L1 is responsible for hydrolyzing carboxyl terminal esters and amides of Ub. Additionally, it possesses ubiquitin ligase activity and functions as a mono-ubiquitin stabilizer, which is independent of enzymatic activity, and is also involved in the co-translational processing of pro-ubiquitin and ribosomal proteins translated as ubiquitin fusions. UCH-L3 is a kind of ubiquitin-protein hydrolase involved in the processing of both ubiquitin precursors and ubiquitinated substrates, generating free monomeric ubiquitin. UCH37, different from other UCH members, is responsible for the Ub isopeptidase activity in the 19S proteasome regulatory complex, overview. Upregulation of TGF-beta signaling by UCH37) [Fang 2010]
Function in Homo sapiens: malfunction (Uch-L1 is associated with Parkinson's disease, as alpha2-adrenergic receptor interacting protein. alpha2-Adrenergic receptor agonist-mediated activation of p44/42MAP kinase is drastically decreased in the presence of Uch-L1. Stimulation of recombinantly UCH-L1 expressing HEK-293 cells prior lysis with norepinephrine, yohimbine, phentolamine or moxonidine does also not significantly affect the interaction, as well as co-transfection of arrestin-3 or spinophilin-(Phe151-Lys446)) [Weber 2009]; physiological function (Uch-L1 is involved in controling alpha2-adrenergic receptor receptor function and trafficking, it binds preferentially to the alpha2A-adrenergic receptor subtype and only with less affinity to alpha2B-adrenergic receptor and alpha2C-adrenergic receptor, specific interaction in vivo, mechanism, overview) [Weber 2009]; malfunction (UCHL1 is overexpressed in over 50% of lung cancers, its overexpression in chronic smokers may represent an early event in the complex transformation from normal epithelium to overt malignancy) [Li 2010]; metabolism (ubiquitin carboxyl-terminal hydrolase L1 is a member of the ubiquitin proteasome pathway) [Li 2010]; physiological function (UCHL1 is involved in the degradation of unwanted, misfolded, or damaged proteins within the cell) [Li 2010]; malfunction (ubiquitin thiolesterase polymorphisms have synergic effect on the risk of Parkinson's disease among Taiwanese) [Wu 2010]; malfunction (UCH-L1 levels are increased in cerebrospinal fluid in case of traumatic brain damage correlated with a negative survival prognosis, overview) [Papa 2010]; malfunction (elevation in UCH-L1 in cystic fibrosis cells represents a cellular adaptation to counterbalance excessive proteasomal degradation) [Henderson 2010]; physiological function (UCH-L1 is a deubiquitinating enzyme. UCH-L1 is a deubiquitinating enzyme. UCH-L1 increases the synthesis of cystic fibrosis transmembrane conductance, and endogenous UCH-L1 expression is positively correlated with CFTR biogenesis) [Henderson 2010]; malfunction (the deubiquitinating enzyme USP44 is a critical regulator of the spindle checkpoint, dysregulation of the spindle checkpoint can contribute to birth defects and tumorigenesis) [Kang 2010]; metabolism (USP44 is a member of the ubiquitin proteasome pathway controlling intracellular protein degradation, functioning to maintain ubiquitin balance by associating with ubiquitin and by releasing ubiquitin from tandemly conjugated ubiquitin monomers and small adducts or unfolded proteins) [Kang 2010]
Function in Homo sapiens: physiological function (USP44 is a member of the ubiquitin proteasome pathway controlling intracellular protein degradation, functioning to maintain ubiquitin balance by associating with ubiquitin and by releasing ubiquitin from tandemly conjugated ubiquitin monomers and small adducts or unfolded proteins. Deubiquitinating enzyme USP44 is a critical regulator of the spindle checkpoint) [Kang 2010]; malfunction (the enzyme expression is increased in lymph node metastasis associated with poor prognosis in colorectal cancer) [Ma 2010]; physiological function (UCH-L1 is a functional protein that may play a significant role in cell migration) [Ma 2010]; malfunction (UCHL1 overexpression is associated with tumor progression and an altered von Hippel Lindau gene expression in renal cell carcinoma) [Seliger 2009a]; malfunction (increased oxidative carbonyl modification of UCH-L1 causes dysfunction of UCH-L1 and finally induces neuron death) [Iizuka 2010]; autoantigenicity of UCH-L1: UCH-L1 is an antigen for autoantibodies in CNS-Lupus, systemic lupus erythematosus manifested in central nervous system, an autoimmune disease, overview [Iizuka 2010]; malfunction (the hydrolase activity of UCH-L1 is implicated in Alzheimer's disease and cancer invasion) [Mitsui 2010]; physiological function (UCH L1 up-regulates beta-catenin/TCF signaling. UCH L1 forms endogenous complexes with beta-catenin, stabilizes it and up-regulates beta-catenin/TCF-dependent transcription. The deubiquitinating activity of UCH L1 is required for TCF4 transcriptional activity, overview) [Bheda 2009a]; metabolism (the proteasomal pathway is partially inhibited by UCH-L1M) [Liu 2009b]; membrane-associated farnesylated UCH-L1 promotes alpha-synuclein neurotoxicity, mechanism, overview [Liu 2009b]; malfunction (UCH-L1 is implicated in Parkinsons disease and is present in neurofibrillary tangles or Lewy bodies) [Koharudin 2010]; UCHL1 is a Parkinson disease-associated, putative cysteine protease [Boudreaux 2010]; malfunction (human UCHL1 gene and neurological diseases, wild-type and mutants I93M and S18Y, mutation I93M is proposed as a familial Parkinsons disease mutation, PARK5, detailed overview) [Day 2010]; metabolism (UCHL1 gene regulation, overview) [Day 2010]; physiological function (UCHL1/PGP 9.5 is important in the ubiquitin system, and functions of UCHL1/PGP 9.5 in neurones, detailed overview) [Day 2010]; physiological function (ubiquitin C-terminal hydrolase UCH-L3 is upregulated in normal or non-metastatic prostate cancer cells and is downregulated in metastatic prostate cancer cell lines. Knockdown of UCH-L3 in normal prostate cell line RWPE1 promotes epithelial-to-mesenchymal transition, an important process for cancer cell invasion and metastasis. The induction of epithelial-to-mesenchymal transition by UCH-L3 knockdown results in an increase of cell migration and invasion. Overexpression of UCH-L3 in highly metastatic prostate cancer cell line PC3 reverses epithelial-to-mesenchymal transition but an active site mutant of UCH-L3 does not) [Song 2014]

Enzyme: EC 3.4.19.12: ubiquitinyl hydrolase 1.

References:
[Larsen 1996] Larsen, C.N.; Price, J.S.; Wilkinson, K.D. Substrate binding and catalysis by ubiquitin C-terminal hydrolases: identification of two active site residues (1996), Biochemistry, 35, 6735-6744.
[Falquet 1995] Falquet, L.; Paquet, N.; Frutiger, S.; Hughes, G.J.; Hoang-Van, K.; Jaton, J.C. A human de-ubiquitinating enzyme with both isopeptidase and peptidase activities in vitro (1995), FEBS Lett., 359, 73-77.
[Nishikawa 2003] Nishikawa, K.; Li, H.; Kawamura, R.; Osaka, H.; Wang, Y.L.; Hara, Y.; Hirokawa, T.; Manago, Y.; Amano, T.; Noda, M.; Aoki, S.; Wada, K. Alterations of structure and hydrolase activity of parkinsonism-associated human ubiquitin carboxyl-terminal hydrolase L1 variants (2003), Biochem. Biophys. Res. Commun., 304, 176-183.
[Case 2006] Case, A.; Stein, R.L. Mechanistic studies of ubiquitin C-terminal hydrolase L1 (2006), Biochemistry, 45, 2443-2452.
[Liu 2003] Liu, Y.; Lashuel, H.A.; Choi, S.; Xing, X.; Case, A.; Ni, J.; Yeh, L.A.; Cuny, G.D.; Stein, R.L.; Lansbury, P.T., Jr. Discovery of inhibitors that elucidate the role of UCH-L1 activity in the H1299 lung cancer cell line (2003), Chem. Biol., 10, 837-846.
[Hassiepen 2007] Hassiepen, U.; Eidhoff, U.; Meder, G.; Bulber, J.F.; Hein, A.; Bodendorf, U.; Lorthiois, E.; Martoglio, B. A sensitive fluorescence intensity assay for deubiquitinating proteases using ubiquitin-rhodamine110-glycine as substrate (2007), Anal. Biochem., 371, 201-207.
[Hirayama 2007] Hirayama, K.; Aoki, S.; Nishikawa, K.; Matsumoto, T.; Wada, K. Identification of novel chemical inhibitors for ubiquitin C-terminal hydrolase-L3 by virtual screening (2007), Bioorg. Med. Chem., 15, 6810-6818.
[Bifsha 2007] Bifsha, P.; Landry, K.; Ashmarina, L.; Durand, S.; Seyrantepe, V.; Trudel, S.; Quiniou, C.; Chemtob, S.; Xu, Y.; Gravel, R.A.; Sladek, R.; Pshezhetsky, A.V. Altered gene expression in cells from patients with lysosomal storage disorders suggests impairment of the ubiquitin pathway (2007), Cell Death Differ., 14, 511-523.
[Kabuta 2008] Kabuta, T.; Setsuie, R.; Mitsui, T.; Kinugawa, A.; Sakurai, M.; Aoki, S.; Uchida, K.; Wada, K. Aberrant molecular properties shared by familial Parkinsons disease-associated mutant UCH-L1 and carbonyl-modified UCH-L1 (2008), Hum. Mol. Genet., 17, 1482-1496.
[Meray 2007] Meray, R.K.; Lansbury, P.T. Reversible monoubiquitination regulates the Parkinson disease-associated ubiquitin hydrolase UCH-L1 (2007), J. Biol. Chem., 282, 10567-10575.
[Yao 2006] Yao, T.; Song, L.; Xu, W.; DeMartino, G.N.; Florens, L.; Swanson, S.K.; Washburn, M.P.; Conaway, R.C.; Conaway, J.W.; Cohen, R.E. Proteasome recruitment and activation of the Uch37 deubiquitinating enzyme by Adrm1 (2006), Nat. Cell Biol., 8, 994-1002.
[Drag 2008] Drag, M.; Mikolajczyk, J.; Bekes, M.; Reyes-Turcu, F.E.; Ellman, J.A.; Wilkinson, K.D.; Salvesen, G.S. Positional-scanning fluorigenic substrate libraries reveal unexpected specificity determinants of DUBs (deubiquitinating enzymes) (2008), Biochem. J., 415, 367-375.
[Tanaka 2008] Tanaka, T.; Kuramitsu, Y.; Fujimoto, M.; Naito, S.; Oka, M.; Nakamura, K. Downregulation of two isoforms of ubiquitin carboxyl-terminal hydrolase isozyme L1 correlates with high metastatic potentials of human SN12C renal cell carcinoma cell clones (2008), Electrophoresis, 29, 2651-2659.
[Rolen 2009] Rolen, U.; Freda, E.; Xie, J.; Pfirmann, T.; Frisan, T.; Masucci, M.G. The Ubiquitin C-terminal Hydrolase UCH-L1 regulates B-cell proliferation and integrin activation (2009), J. Cell. Mol. Med., 13, 1666-1678.
[Meyer-Schwesinger 2009] Meyer-Schwesinger, C.; Meyer, T.N.; Muenster, S.; Klug, P.; Saleem, M.; Helmchen, U.; Stahl, R.A. A new role for the neuronal ubiquitin C-terminal hydrolase-L1 (UCH-L1) in podocyte process formation and podocyte injury in human glomerulopathies (2009), J. Pathol., 217, 452-464.
[Misaghi 2009] Misaghi, S.; Ottosen, S.; Izrael-Tomasevic, A.; Arnott, D.; Lamkanfi, M.; Lee, J.; Liu, J.; ORourke, K.; Dixit, V.M.; Wilson, A.C. Association of C-terminal ubiquitin hydrolase BAP1 with cell cycle regulator HCF-1 (2009), Mol. Cell. Biol., 29, 2181-2192.
[Setsuie 2009] Setsuie, R.; Sakurai, M.; Sakaguchi, Y.; Wada, K. Ubiquitin dimers control the hydrolase activity of UCH-L3 (2009), Neurochem. Int., 54, 314-321.
[Kim 2009] Kim, H.J.; Kim, Y.M.; Lim, S.; Nam, Y.K.; Jeong, J.; Kim, H.J.; Lee, K.J. Ubiquitin C-terminal hydrolase-L1 is a key regulator of tumor cell invasion and metastasis (2009), Oncogene, 28, 117-127.
[Fang 2010] Fang, Y.; Fu, D.; Shen, X.Z. The potential role of ubiquitin C-terminal hydrolases in oncogenesis (2010), Biochim. Biophys. Acta, 1806, 1-6.
[Weber 2009] Weber, B.; Schaper, C.; Wang, Y.; Scholz, J.; Bein, B. Interaction of the ubiquitin carboxyl terminal esterase L1 with alpha(2)-adrenergic receptors inhibits agonist-mediated p44/42 MAP kinase activation (2009), Cell. Signal., 21, 1513-1521.
[Li 2010] Li, L.; Tao, Q.; Jin, H.; van Hasselt, A.; Poon, F.F.; Wang, X.; Zeng, M.S.; Jia, W.H.; Zeng, Y.X.; Chan, A.T.; Cao, Y. The tumor suppressor UCHL1 forms a complex with p53/MDM2/ARF to promote p53 signaling and is frequently silenced in nasopharyngeal carcinoma (2010), Clin. Cancer Res., 16, 2949-2958.
[Wu 2010] Wu, Y.R.; Chen, C.M.; Chen, Y.C.; Chao, C.Y.; Ro, L.S.; Fung, H.C.; Hsiao, Y.C.; Hu, F.J.; Lee-Chen, G.J. Ubiquitin specific proteases USP24 and USP40 and ubiquitin thiolesterase UCHL1 polymorphisms have synergic effect on the risk of Parkinsons disease among Taiwanese (2010), Clin. Chim. Acta, 411, 955-958.
[Papa 2010] Papa, L.; Akinyi, L.; Liu, M.C.; Pineda, J.A.; Tepas, J.J.; Oli, M.W.; Zheng, W.; Robinson, G.; Robicsek, S.A.; Gabrielli, A.; Heaton, S.C.; Hannay, H.J.; Demery, J.A.; Brophy, G.M.; Layon, J.; Robertson, C.S.; Hayes, R.L.; Wang, K.K. Ubiquitin C-terminal hydrolase is a novel biomarker in humans for severe traumatic brain injury (2010), Crit. Care Med., 38, 138-144.
[Henderson 2010] Henderson, M.J.; Vij, N.; Zeitlin, P.L. Ubiquitin C-terminal hydrolase-L1 protects cystic fibrosis transmembrane conductance regulator from early stages of proteasomal degradation (2010), J. Biol. Chem., 285, 11314-11325.
[Kang 2010] Kang, X.; Sun, L.; Guo, K.; Shu, H.; Yao, J.; Qin, X.; Liu, Y. Serum protein biomarkers screening in HCC patients with liver cirrhosis by ICAT-LC-MS/MS (2010), J. Cancer Res. Clin. Oncol., 136, 1151-1159.
[Ma 2010] Ma, Y.; Zhao, M.; Zhong, J.; Shi, L.; Luo, Q.; Liu, J.; Wang, J.; Yuan, X.; Huang, C. Proteomic profiling of proteins associated with lymph node metastasis in colorectal cancer (2010), J. Cell. Biochem., 110, 1512-1519.
[Seliger 2009a] Seliger, B.; Handke, D.; Schabel, E.; Bukur, J.; Lichtenfels, R.; Dammann, R. Epigenetic control of the ubiquitin carboxyl terminal hydrolase 1 in renal cell carcinoma (2009), J. Transl. Med., 7, 90.
[Iizuka 2010] Iizuka, N.; Okamoto, K.; Matsushita, R.; Kimura, M.; Nagai, K.; Arito, M.; Kurokawa, M.S.; Masuko, K.; Suematsu, N.; Hirohata, S.; Kato, T. Identification of autoantigens specific for systemic lupus erythematosus with central nervous system involvement (2010), Lupus, 19, 717-726.
[Mitsui 2010] Mitsui, T.; Hirayama, K.; Aoki, S.; Nishikawa, K.; Uchida, K.; Matsumoto, T.; Kabuta, T.; Wada, K. Identification of a novel chemical potentiator and inhibitors of UCH-L1 by in silico drug screening (2010), Neurochem. Int., 56, 679-686.
[Bheda 2009a] Bheda, A.; Yue, W.; Gullapalli, A.; Whitehurst, C.; Liu, R.; Pagano, J.S.; Shackelford, J. Positive reciprocal regulation of ubiquitin C-terminal hydrolase L1 and beta-catenin/TCF signaling (2009), PLoS ONE, 4, e5955.
[Liu 2009b] Liu, Z.; Meray, R.K.; Grammatopoulos, T.N.; Fredenburg, R.A.; Cookson, M.R.; Liu, Y.; Logan, T.; Lansbury, P.T. Membrane-associated farnesylated UCH-L1 promotes alpha-synuclein neurotoxicity and is a therapeutic target for Parkinsons disease (2009), Proc. Natl. Acad. Sci. USA, 106, 4635-4640.
[Koharudin 2010] Koharudin, L.M.; Liu, H.; Di Maio, R.; Kodali, R.B.; Graham, S.H.; Gronenborn, A.M. Cyclopentenone prostaglandin-induced unfolding and aggregation of the Parkinson disease-associated UCH-L1 (2010), Proc. Natl. Acad. Sci. USA, 107, 6835-6840.
[Boudreaux 2010] Boudreaux, D.A.; Maiti, T.K.; Davies, C.W.; Das, C. Ubiquitin vinyl methyl ester binding orients the misaligned active site of the ubiquitin hydrolase UCHL1 into productive conformation (2010), Proc. Natl. Acad. Sci. USA, 107, 9117-9122.
[Day 2010] Day, I.N.; Thompson, R.J. UCHL1 (PGP 9.5): neuronal biomarker and ubiquitin system protein (2010), Prog. Neurobiol., 90, 327-362.
[Song 2014] Song, H.M.; Lee, J.E.; Kim, J.H. Ubiquitin C-terminal hydrolase-L3 regulates EMT process and cancer metastasis in prostate cell lines (2014), Biochem. Biophys. Res. Commun., 452, 722-727.
[Davies 2012] Davies, C.W.; Chaney, J.; Korbel, G.; Ringe, D.; Petsko, G.A.; Ploegh, H.; Das, C. The co-crystal structure of ubiquitin carboxy-terminal hydrolase L1 (UCHL1) with a tripeptide fluoromethyl ketone (Z-VAE(OMe)-FMK) (2012), Bioorg. Med. Chem. Lett., 22, 3900-3904.
[Boudreaux 2012] Boudreaux, D.A.; Chaney, J.; Maiti, T.K.; Das, C. Contribution of active site glutamine to rate enhancement in ubiquitin C-terminal hydrolases (2012), FEBS J., 279, 1106-1118.
[Bishop 2016] Bishop, P.; Rocca, D.; Henley, J.M. Ubiquitin C-terminal hydrolase L1 (UCH-L1) structure, distribution and roles in brain function and dysfunction (2016), Biochem. J., 473, 2453-2462 .
[Nan 2016] Nan, L.; Jacko, A.M.; Tan, J.; Wang, D.; Zhao, J.; Kass, D.J.; Ma, H.; Zhao, Y. Ubiquitin carboxyl-terminal hydrolase-L5 promotes TGFbeta-1 signaling by de-ubiquitinating and stabilizing Smad2/Smad3 in pulmonary fibrosis (2016), Sci. Rep., 6, 33116 .
[Sivakumar 2021] Sivakumar, D.; Stein, M. Binding of SARS-CoV covalent non-covalent inhibitors to the SARS-CoV-2 papain-like protease and ovarian tumor domain deubiquitinases (2021), Biomolecules, 11, 802 .